LexA regulon
Mycobacterium leprae TN, RegPrecise 3

Biological process: SOS response
Effector: DNA damage
Regulator family: LexA
Regulator locus tag: ML1003
Regulog: LexA - Mycobacteriaceae
Regulator type: Transcription factor
Regulation mode: repressor
Size: 4 genes in 3 operons
Method: comparative genomics reconstruction; positions are relative to the first gene's start codon

Regulated operons:
Operon recA-recX
  Site: TCGAACAGATGTTCGG at -113 (score 5.5)
  recA (ML0987): Recombinase A
  recX (ML0988): Regulatory protein RecX
Operon alkB
  Site: TCGAACTGATGTGCGA at -8 (score 5.2)
  alkB (ML0190): DNA repair system specific for alkylated DNA
Operon lexA
  Sites: TCGATCATATGTTCGA at -232 (score 5.5); TCGAACACATGTTTGA at -48 (score 5.6)
  lexA (ML1003): SOS-response repressor and protease LexA (EC 3.4.21.88)
